NF-kappa-B inhibitor alpha (NFKBIA, UniProt P25963)

Organism: Homo sapiens

Reactions it takes part in
NF-kappa-B inhibitor alpha => NF-kappa-B inhibitor alpha + Phosphate; catalysed by Inhibitor of nuclear factor kappa-B kinase subunit alpha, Inhibitor of nuclear factor kappa-B kinase subunit beta
NF-kappa-B inhibitor alpha + Nuclear factor NF-kappa-B p105 subunit + Nuclear factor NF-kappa-B p100 subunit => NF-kappa-B inhibitor alpha + Nuclear factor NF-kappa-B p105 subunit + Nuclear factor NF-kappa-B p100 subunit

Regulation
akt murine thymoma viral oncogene homolog 1 activates (+) NF-kappa-B inhibitor alpha
NFKB activates (+) NF-kappa-B inhibitor alpha
NFKBIA, NFKB1, RELA complex activates (+) NF-kappa-B inhibitor alpha
Transcription factor p65 activates (+) NF-kappa-B inhibitor alpha
NF-kappa-B inhibitor alpha activates (+) NFKBIA with phosphate
[Dual specificity phosphatase 1:Inhibitor of nuclear factor kappa-B kinase subunit alpha:Elongator complex protein 1:Inhibitor of nuclear factor kappa-B kinase subunit beta:Inhibitor of nuclear factor kappa-B kinase] activates (+) [Nuclear factor NF-kappa-B p105 subunit:NF-kappa-B inhibitor alpha]
[Nuclear factor NF-kappa-B p105 subunit:NF-kappa-B inhibitor alpha] activates (+) Nuclear factor NF-kappa-B p105 subunit
[Nuclear factor NF-kappa-B p105 subunit:NF-kappa-B inhibitor alpha] activates (+) NF-kappa-B inhibitor alpha
Tumor necrosis factor alpha-induced protein 3 inhibits (-) [Nuclear factor NF-kappa-B p105 subunit:NF-kappa-B inhibitor alpha]
NF-kappa-B inhibitor alpha activates (+) RELA,NFKB1 Complex